# Transcription
KEGG network variation map nt06440, Homo sapiens
Category: 

## Members
  Mutation-caused aberrant ATXN1 to RORA-mediated transcription (N00966): ATXN1* -| (RORA+KAT5) => (ITPR1,SLC1A6,GRM1)
  Mutation-caused aberrant Htt to REST-mediated transcriptional repression (N00980): HTT* // REST == (SIN3A+RCOR1+(HDAC1,HDAC2)) =| BDNF
  Mutation-caused aberrant Htt to CREB-mediated transcription (N00981): HTT* -| (CREB+TAF4) => PPARGC1A
  Mutation-caused aberrant Htt to p53-mediated transcription (N00982): HTT* -> TP53 => (BAX,BBC3)
  Mutation-inactivated DJ1 to to p53-mediated transcription (N01058): DJ1* // TP53 => DUSP1
  Mutation-inactivated DJ1 to KEAP1-NRF2 signaling pathway (N01059): DJ1* // NRF2 // TRX1

## Diseases
  Parkinson disease (PD) (H00057)
  Huntington disease (HD) (H00059)
  Spinocerebellar ataxia (SCA) (H00063)
